RPL7B (SGD:S000006119)
Organism: Saccharomyces cerevisiae S288C
Type: Gene Ontology causal activity model

Annotated activities:
- RPL7B acts in cytoplasmic translation [PMID 23874617]
- RPL7B acts in ribosomal large subunit biogenesis [PMID 23945946]
- RPL7B acts in maturation of LSU-rRNA [PMID 22893726]
- RPL7B has pre-mRNA intronic binding; input RPL7B; part of post-transcriptional regulation of gene expression [PMID 40744491]
- RPL7B has structural constituent of ribosome [PMID 23874617]
Other statements:
- RPL7B (located in cytoplasm) [PMID 19466602]
- RPL7B (located in nucleolus) [PMID 19466602]
- RPL7B (part of cytosolic large ribosomal subunit) [PMID 23874617]